Receptor: Vsir
Organism: Mus musculus
Protein name: V-type immunoglobulin domain-containing suppressor of T-cell activation

Ligands in cell-cell communication lists:
Igsf11 (Immunoglobulin superfamily member 11): listed by ConnectomeDB2025; inferred from the human pair; PMID 30220083
Lrig1 (Leucine-rich repeats and immunoglobulin-like domains protein 1): listed by ConnectomeDB2025; PMID 38758807
Selplg (P-selectin glycoprotein ligand 1): listed by CellTalkDB; PMID 31645726